Elovl6 (MGI:MGI:2156528)
Organism: Mus musculus
Type: Gene Ontology causal activity model

Annotated activities:
- Elovl6 has acyltransferase activity, transferring groups other than amino-acyl groups [direct assay: PMID 11567032]
- Elovl6 acts causally upstream of or within fatty acid elongation [direct assay: PMID 11567032]
Other statements:
- Elovl6 (located in endoplasmic reticulum membrane) [direct assay: PMID 11567032]